Organism: Pseudomonas aeruginosa PAO1
General function: protein folding

## Gene Ontology
Process: protein folding

Protein: probable peptidyl-prolyl cis-trans isomerase, FkbP-type (PA3717)